Ortholog: sec-independent protein translocase protein TatE
KEGG ortholog K03425
Symbol: tatE

[Pathways]
* Protein export (map03060)
* Bacterial secretion system (map03070)

[Functional classification]
* KEGG Orthology (KO) > Brite Hierarchies > Protein families: signaling and cellular processes > Secretion system
* Secretion system > Twin-arginine translocation (Tat) system > Twin-arginine translocation (Tat) pathway protein

[Genes in model organisms]
* Escherichia coli K-12 MG1655: tatE

[Cross-references]
* COG: COG1826
* TC: 2.A.64

[References]
* Berks BC et al. The Tat protein export pathway. Mol Microbiol 35:260-74 (2000) doi:10.1046/j.1365-2958.2000.01719.x
